NSC 674495
Homo sapiens, Comparative Toxicogenomics Database, MeSH C122062

NSC 674495 results in increased expression of mRNA:
- CYP1A1, CYP1B1 (PMID 11752201)

NSC 674495 affects the localization of protein:
- AHR (PMID 11752201)

NSC 674495 binds to protein:
- CYP1A1 (PMID 15355884)

NSC 674495 results in increased expression of protein:
- CYP1A1 (PMID 11752201)

Interactions in context:
- AHR protein affects the susceptibility to NSC 674495 (PMID 17674193)
- AHR protein results in increased susceptibility to NSC 674495 (PMID 11752201)
- NSC 674495 binds to and results in increased activity of AHR protein (PMID 11752201)
- NSC 674495 promotes the reaction [AHR protein binds to BRCA1 protein] (PMID 18259752)
- NSC 674495 promotes the reaction [AHR protein binds to CYP1A1 promoter] (PMID 11752201)
- BRCA1 protein promotes the reaction [NSC 674495 results in increased expression of CYP1A1 mRNA] (PMID 16567799)
- CRADD protein affects the susceptibility to NSC 674495 (PMID 17674193)
- CYP1A1 protein affects the metabolism of NSC 674495 (PMID 15355884)
- Dactinomycin inhibits the reaction [NSC 674495 results in increased expression of CYP1A1 mRNA] (PMID 11752201)
- CYP1B1 protein affects the susceptibility to NSC 674495 (PMID 17674193)
- Dactinomycin inhibits the reaction [NSC 674495 results in increased expression of CYP1B1 mRNA] (PMID 11752201)
- PARP1 protein affects the susceptibility to NSC 674495 (PMID 17674193)
